EC 3.1.3.12: trehalose-phosphatase (BRENDA) (part 3 of 5)

Protein in Mycolicibacterium smegmatis: studied in [Matula 1971, Klutts 2003]
Natural substrates and products in Mycolicibacterium smegmatis: the enzyme has essentially no activity with any other sugar phosphates [Klutts 2003]; trehalose 6-phosphate + H2O -> trehalose + phosphate [Klutts 2003]
Substrates and products in Mycolicibacterium smegmatis: D-fructose 6-phosphate + H2O -> D-fructose + phosphate (16% of the activity with trehalose 6-phosphate) [Matula 1971]; D-mannose 6-phosphate + H2O -> D-mannose + phosphate (16% of the activity with trehalose 6-phosphate) [Matula 1971]; trehalose-6-phosphate + H2O -> trehalose + phosphate [Matula 1971]
Metals and ions in Mycolicibacterium smegmatis: Mg2+ (stimulates, optimal concentration: 1.5 mM) [Matula 1971]; Mg2+ (required, optimal concentration of native 1-2 mM, optimal concentration of recombinant enzyme 3-4 mM) [Klutts 2003]; Mn2+ (the native enzyme is less effective than Mg2+, the recombinant enzyme shows equal activity with both Mn2+ and Mg2+) [Klutts 2003]
Inhibitors (-) in Mycolicibacterium smegmatis: citrate (competitive, both with respect to trehalose phosphate and Mg2+) [Matula 1971]; EDTA (noncompetitive) [Matula 1971]; F- (NaF, noncompetitive) [Matula 1971]; deoxycholate (even 0.025%) [Klutts 2003]; Diumycin [Klutts 2003]; Moenomycin [Klutts 2003]; not: 10 mM sodium fluoride, 10 mM sodium orthovanadate, Nonident P-40, Triton X-100, octyl glucoside [Klutts 2003]; Sarkosyl (even 0.025%) [Klutts 2003]
KM in Mycolicibacterium smegmatis: 1.5 mM for trehalose 6-phosphate [Matula 1971]; 1.6 mM for trehalose 6-phosphate (pH 7.5, 30°C) [Klutts 2003]
Subunits in Mycolicibacterium smegmatis: monomer (1 * 27000, SDS-PAGE) [Klutts 2003]
Molecular weight in Mycolicibacterium smegmatis: 27000 Da (gel filtration) [Klutts 2003]
pH optimum in Mycolicibacterium smegmatis: 7 (hydrolysis of trehalose 6-phosphate) [Matula 1971]; 7.5 [Klutts 2003]
Thermal stability in Mycolicibacterium smegmatis: 40-60 °C (enzyme is stable to heating or 6 min) [Klutts 2003]; 70 °C (enzyme is slowly inactivated) [Klutts 2003]
Storage in Mycolicibacterium smegmatis: -20°C, stable at least several weeks [Klutts 2003]
Organic solvents in Mycolicibacterium smegmatis: the enzyme is solubilized in presence of 0.2% sarkosyl [Klutts 2003]
Cloning in Mycolicibacterium smegmatis: expression in Escherichia coli [Klutts 2003]
Purification in Mycolicibacterium smegmatis: partial [Matula 1971]
Application in Mycolicibacterium smegmatis: medicine (the enzyme can play a key role in the biosynthesis of trehalose compounds, such as trehalose mycolates, and may represent an excellent target site for chemotherapy against tuberculosis and other mycobacterial diseases) [Klutts 2003]

Protein in Thermus thermophilus: otsB (Q7WUI6) (gene otsB) [Silva 2005]
Natural substrates and products in Thermus thermophilus: trehalose 6-phosphate + H2O -> trehalose + phosphate (the trehalose pathway involving trehalose-6-phosphate phosphatase plays a role in osmoadaptation, enzyme deficiency leads to reduced osmotolerance) [Silva 2005]
Substrates and products in Thermus thermophilus: D-glucose 6-phosphate + H2O -> D-glucose + phosphate (3.1% of activity with trehalose 6-phosphate) [Silva 2005]; glucose diphosphate nucleosides are no substrates [Silva 2005]; trehalose 6-phosphate + H2O -> trehalose + phosphate (high substrate specificity of recombinant enzyme) [Silva 2005]
Metals and ions in Thermus thermophilus: Co2+ (stimulates) [Silva 2005]; Mg2+ (stimulates) [Silva 2005]; no effect by Mn2+, the enzyme requires divalent cations for maximal activity, in absence of metal ion the enzyme shows 32.5% of maximal activity [Silva 2005]
Activators (+) in Thermus thermophilus: ADP-glucose (activates 4.5% at 5 mM) [Silva 2005]; GDP-glucose (activates 3.6% at 5 mM) [Silva 2005]; TDP-glucose (activates 4.6% at 5 mM) [Silva 2005]; UDP-glucose (activates 10% at 5 mM) [Silva 2005]
Inhibitors (-) in Thermus thermophilus: Ba2+ [Silva 2005]; Ca2+ [Silva 2005]; Cu2+ [Silva 2005]; Sr2+ [Silva 2005]; Zn2+ [Silva 2005]
KM in Thermus thermophilus: 1.5 mM for trehalose 6-phosphate (pH 7.0, 70°C, recombinant enzyme) [Silva 2005]
pH optimum in Thermus thermophilus: 7 (about, recombinant enzyme) [Silva 2005]
Temperature optimum in Thermus thermophilus: 70 °C (recombinant enzyme) [Silva 2005]
Temperature range in Thermus thermophilus: 40-90 °C (recombinant enzyme, 45% of maximal activity at 90°C, about 15% at 40°C) [Silva 2005]
Thermal stability in Thermus thermophilus: 80 °C (half-life of the recombinant enzyme is 161 min) [Silva 2005]; 90 °C (half-life of the recombinant enzyme is 120 min) [Silva 2005]; 100 °C (half-life of the recombinant enzyme is 40 min) [Silva 2005]
Cloning in Thermus thermophilus: gene otsB, DNA and amino acid sequence determination and analysis, overexpression of GST-tagged enzyme in Eschrichia coli strains XL1-Blue and BL21 [Silva 2005]
Purification in Thermus thermophilus: recombinant GST-tagged enzyme from Escherichia coli by glutathione affinity chromatography, gel filtration, and ion exchange chromatography, to homogeneity, the GST-tag is cleaved off by thrombin [Silva 2005]
Names used in Thermus thermophilus: TPP [Silva 2005]; trehalose-6-phosphate phosphatase [Silva 2005]

Protein in Pseudomonas aeruginosa: A0A1S1GKD7, A0A1V0M5M0 [Cross 2018]
Natural substrates and products in Pseudomonas aeruginosa: alpha,alpha-trehalose 6-phosphate + H2O -> alpha,alpha-trehalose + phosphate [Cross 2018]
Metals and ions in Pseudomonas aeruginosa: Mg2+ (required for catalytic activity) [Cross 2018]
Function in Pseudomonas aeruginosa: evolution (Pseudomonas aeruginosa possesses two trehalose 6-phosphate phosphatase proteins, one with chromosomal and one with extrachromosomal location. The occurrence of both proteins is mutually exclusive, all Pseudomonas aeruginosa strains for which information is available to date possess either the chromosomal (Paer-chTPP) or the plasmid-encoded (Paer-ecTPP) trehalose 6-phosphate phosphatase) [Cross 2018]; evolution (Pseudomonas aeruginosa possesses two trehalose 6-phosphate phosphatase proteins, one with chromosomal and one with extrachromosomal location. The occurrence of both proteins is mutually exclusive, all Pseudomonas aeruginosa strains for which information is available to date possess either the chromosomal (Paer-chTPP) or the plasmid-encoded (Paer-ecTPP) trehalose 6-phosphate phosphatase. The enzyme Paer-chTPP belogs to the HAD superfamily of enzymes, HAD C2 subfamily) [Cross 2018]; malfunction (bacteria may be vulnerable to the detrimental effects of intracellular trehalose 6-phosphate accumulation) [Cross 2018]; three-dimensional enzyme structure analysis and comparisons, overview. Molecular dynamics simulation highlights substantial flexibility of the beta2/beta3 hairpin with respect to the core domain [Cross 2018]
Subunits in Pseudomonas aeruginosa: dimer [Cross 2018]; monomer or dimer (the enzyme shows a monomer-dimer mixture with a ratio of 1:1) [Cross 2018]; the Paer-chTPP protein adopts the general fold known from other members of the HAD superfamily of enzymes comprising the core domain with a Rossmann fold and an alpha/beta cap domain, allowing for subtle variations when comparing different members of this protein family. The crystal structure of Paer-chTPP confirms the presence of all structural elements defining the HAD fold [Cross 2018]
pH optimum in Pseudomonas aeruginosa: 7.5 (assay at) [Cross 2018]
Temperature optimum in Pseudomonas aeruginosa: 22 °C (assay at room temperature) [Cross 2018]
Crystal structure in Pseudomonas aeruginosa: purified detagged recombinant selenomethionine-labeled or wild-type enzyme, hanging drop vapour diffusion method, from 0.2 M MgCl2, 20% PEG 6000, 0.1 M 2-(N-morpholino)ethane sulfonic acid, pH 6.0, 1-2 weeks, X-ray diffraction structure determination and analysis at 1.9 A and 2.3 A resolution, respectively, and heavy atom derivatization using soaking procedures, molecular replacement [Cross 2018]
Cloning in Pseudomonas aeruginosa: gene HMPREF3289_15950, chromosomal localization, sequence comparisons, recombinant expression of His6-tagged wild-type and selenomethionine-labeled enzymes in Escherichia coli strain 834(DE3) [Cross 2018]; gene RW109_RW109_00128, extrachromosomal localization, sequence comparisons, recombinant expression of selenomethionine-labeled enzyme in Escherichia coli strain 834(DE3) [Cross 2018]
Purification in Pseudomonas aeruginosa: recombinant His6-tagged selenomethionine-labeled enzyme from Escherichia coli strain 834(DE3) by nickel affinity chromatography, dialysis, and ultrafiltration, His-tag is removed followed by gel filtration [Cross 2018]; recombinant His6-tagged wild-type and selenomethionine-labeled enzymes from Escherichia coli strain 834(DE3) by nickel affinity chromatography, dialysis, and ultrafiltration, the His-tag is removed followed by gel filtration [Cross 2018]
Names used in Pseudomonas aeruginosa: chromosomal trehalose 6-phosphate phosphatase [Cross 2018]; chTPP [Cross 2018]; ecTPP [Cross 2018]; extrachromosomal trehalose 6-phosphate phosphatase [Cross 2018]; HMPREF3289_15950 [Cross 2018]; Paer-chTPP [Cross 2018]; Paer-ecTPP [Cross 2018]; RW109_RW109_00128 (locus name) [Cross 2018]; TPP [Cross 2018]; trehalose 6-phosphate phosphatase [Cross 2018]

Protein in Candida albicans: studied in [Van Dijck 2002]; Q5AI14 (LOZ183, LOZ184, LOZ200, LOZ250, LOZ252) [Zaragoza 2002]; Q5AI14 (wild-type SC5314 and mutant) [Martinez-Esparza 2009]; G1UAE0 [Miao 2016]
Natural substrates and products in Candida albicans: trehalose 6-phosphate + H2O -> trehalose + phosphate [Van Dijck 2002]; trehalose-6-phosphate + H2O -> trehalose + phosphate [Zaragoza 2002]; trehalose 6-phosphate + H2O -> trehalose + phosphate (pleiotropic defective phenotype of disrupted TPS2, cell wall integrity and ability to form chlamydospores maintained, reduced growth and temperature sensitivity (42°C) of homozygous mutant, severe oxidative exposure (50 mM H2O2), null mutants reveal adaptive antioxidant response and cross-tolerance between temperature and oxidative stress, expression of TPS2 and TPS1 genes promoted in wild-type cells in response to acute (50 mM) but not gentle (5 mM) oxidative exposure) [Martinez-Esparza 2009]; alpha,alpha-trehalose 6-phosphate + H2O -> alpha,alpha-trehalose + phosphate [Miao 2016]
Substrates and products in Candida albicans: trehalose 6-phosphate + H2O -> trehalose + phosphate (protective role of the trehalose biosynthetic pathway in the cellular response to oxidative stress and subsequently in the resistance to phagocytosis) [Martinez-Esparza 2009]; analysis of mechanisms of substrate recognition and catalysis, substrate binding structure, overview [Miao 2016]
Specific activity in Candida albicans: pleiotropic defective phenotype of disrupted TPS2, cell wall integrity and ability to form chlamydospores maintained, reduced growth and temperature sensitivity (42°C) of homozygous mutant, severe oxidative exposure (50 mM H2O2), null mutants reveal adaptive antioxidant response and cross-tolerance between temperature and oxidative stress, differential measurement of trehalose and trehalose 6-phosphate by HPLC, accumulation of trehalose 6-phosphate in null mutants but not in parental cells, accumulation of trehalose 6-phosphate enhanced after oxidative exposure, expression of TPS2 and TPS1 genes promoted in wild-type cells in response to acute (50 mM) but not gentle (5 mM) oxidative exposure, transcriptional response absent in mutants, co-culture of yeast cells with macrophages and fungicidal assays, role of trehalose biosynthetic pathway in the cellular response to oxidative stress [Martinez-Esparza 2009]
Function in Candida albicans: evolution (Tps2PD is a member of the haloacid dehydrogenase superfamily (HADSF) phosphatases, enzymes that recognize a broad spectrum of substrates) [Miao 2016]; malfunction (disruption of any of the direct substrate-protein residue interactions leads to significant or complete loss of phosphatase activity. Mutants tps2DELTA, tps2NTDDELTA, and tps2D705N strains are unable to grow at elevated temperatures) [Miao 2016]; metabolism (the enzyme participates in the trehalose biosynthesis. Trehalose is synthesized by the conversion of glucose-6-phosphate and UDP-glucose to trehalose-6-phosphate (T6P) by Tps1 followed by dephosphorylation of T6P by Tps2) [Miao 2016]; Candida albicans trehalose-6-phosphate phosphatase (Tps2) is one component of the trehalose biosynthetic complex, which also consists of trehalose synthase (Tps1) and the trehalose synthase regulatory protein (Tps3). Analysis of structures of the N-terminal domain of Tps2 (Tps2NTD) from Candida albicans, and a transition-state complex of the Tps2 C-terminal trehalose-6-phosphate phosphatase domain (Tps2PD) bound to BeF3 and trehalose. The Tps2PD-BeF3-trehalose complex structure reveals a closed conformation that is effected by extensive interactions between each trehalose hydroxyl group and residues of the cap and core domains of the protein, thereby providing exquisite substrate specificity. The Tps2PD-BeF3-trehalose complex structure captures an aspartyl-BeF3 covalent adduct, which closely mimics the proposed aspartyl-phosphate intermediate of the phosphatase catalytic cycle. Structures of substrate-free Tps2PD reveal an open conformation whereby the cap and core domains separate and visualize the striking conformational changes effected by substrate binding and product release and the role of two hinge regions centered at approximately residues 102-103 and 184-188. Substrate binding pocket structure and mechanism analysis, detailed overview [Miao 2016]
Variants in Candida albicans: D24N (site-directed mutagenesis, inactive mutant) [Miao 2016]; construction of deletion mutants deleting either the N-terminal domain or the other part of the enzyme, structure and phenotypes, overview [Miao 2016]
Subunits in Candida albicans: Candida albicans Tps2 is an 888 amino acid residue protein that can be divided into two structural domains. The N-terminal domain (Tps2NTD) is 534 amino acid residues. The C-terminal domain of Tps2 protein (Tps2PD) encompasses amino acid residues 535 through 888 and contains the putative phosphatase domain [Miao 2016]
Crystal structure in Candida albicans: purified isolated N-terminal domain of Tps2 (Tps2NTD, residues 1-534), X-ray diffraction structure determination and analysis at 2.56 A resolution, molecular replacement using the structure of Escherichia coli OtsA, a Tps1 homologue, PDB ID code 1UQU, as a search model. Purified recombinant Tps2 C-terminal trehalose-6-phosphate phosphatase domain (Tps2PD) bound to BeF3 and trehalose (Tps2PD-BeF3-trehalose transition-state complex), X-ray diffraction structure determination and analysis at 2.0 A resolution [Miao 2016]
Cloning in Candida albicans: construction of homozygous and heterozygous deletion mutants, the homozygous deletion mutants has little or no enzyme activity, the complete inactivation of enzyme results in 50fold hyperaccumulation of trehalose 6-phosphate, thermosensitivity, and rapid death of the cells after a few hours at 44°C [Van Dijck 2002]; the disruption of gene leads to aggregation of the cells in stationary phase and greatly decreases infectivity of Candida albicans in mice [Zaragoza 2002]; expressed in Escherichia coli [Martinez-Esparza 2009]
Purification in Candida albicans: gel filtration [Martinez-Esparza 2009]
Application in Candida albicans: medicine (enzyme may serve as a potential target for antifungal drugs) [Van Dijck 2002]
Names used in Candida albicans: TPS2 [Martinez-Esparza 2009, Miao 2016]; trehalose-6-phosphate phosphatase [Miao 2016]

Protein in Cyberlindnera jadinii: studied in [Lahiri 2014]
Natural substrates and products in Cyberlindnera jadinii: trehalose 6-phosphate + H2O -> trehalose + phosphate [Lahiri 2014]
Substrates and products in Cyberlindnera jadinii: no activity with sucrose-6-phosphate, fructose-6-phosphate, glucose-6-phosphate, fructose-6-phosphate, mannose-6-phosphate, 4-nitrophenylphosphate, ATP, and ADP [Lahiri 2014]
Metals and ions in Cyberlindnera jadinii: Ca2+ (has significant positive effect on enzyme activity) [Lahiri 2014]; Mg2+ (required, almost 10fold increase in activity at 2 mM) [Lahiri 2014]; Mn2+ (has significant positive effect on enzyme activity) [Lahiri 2014]
Inhibitors (-) in Cyberlindnera jadinii: CDTA (strong inhibition) [Lahiri 2014]; EDTA (strong inhibition) [Lahiri 2014]; EGTA (strong inhibition) [Lahiri 2014]
KM in Cyberlindnera jadinii: 0.82 mM for trehalose 6-phosphate (native enzyme, at pH 8.5 and 30°C) [Lahiri 2014]; 0.9 mM for trehalose 6-phosphate (recombinant enzyme, at pH 8.5 and 30°C) [Lahiri 2014]
Specific activity in Cyberlindnera jadinii: 0.01033 µmol/min/mg (cell lysate, at pH 8.5 and 30°C) [Lahiri 2014]; 0.4505 µmol/min/mg (after 43.6fold purification, at pH 8.5 and 30°C) [Lahiri 2014]
Expression in Cyberlindnera jadinii: up-regulated (almost 1.8fold increase in activity is observed when the concentration of S-adenosyl-L-methionine is increased from 0 to 2 mM) [Lahiri 2014]
Subunits in Cyberlindnera jadinii: x * 82000, SDS-PAGE [Lahiri 2014]; x * 82108, MALDI-TOF mass spectrometry [Lahiri 2014]
Molecular weight in Cyberlindnera jadinii: 82000 Da (x * 82000, SDS-PAGE) [Lahiri 2014]; 82108 Da (x * 82108, MALDI-TOF mass spectrometry) [Lahiri 2014]
pH optimum in Cyberlindnera jadinii: 8.5 [Lahiri 2014]
Temperature optimum in Cyberlindnera jadinii: 30 °C [Lahiri 2014]
pH stability in Cyberlindnera jadinii: 4-12 (the enzyme retains almost 60% activity in highly alkaline condition (pH 10.0) or moderately acidic condition (pH 6.0). Almost 40% activity still remains in pH as low as 4.0 or as high as 12.0) [Lahiri 2014]
Thermal stability in Cyberlindnera jadinii: 30-60 °C (the enzyme is most stable up to 30°C. The enzyme is also able to show almost 50% activity at temperatures as high as 60°C) [Lahiri 2014]
Purification in Cyberlindnera jadinii: ammonium sulfate precipitation, Protein-Pak DEAE column chromatography and Biosuite 125 gel filtration [Lahiri 2014]
Names used in Cyberlindnera jadinii: TPP [Lahiri 2014]; trehalose-6-phosphate phosphatase [Lahiri 2014]

Protein in Caenorhabditis elegans: gene gob-1, several strains [Kormish 2005]
Natural substrates and products in Caenorhabditis elegans: the gene gob-1, encoding the enzyme, loss of function causes the lethal gut-obstructed phenotype in the worms, analysis of phenotype including larval lethality, overview [Kormish 2005]; trehalose 6-phosphate + H2O -> trehalose + phosphate [Kormish 2005]
Substrates and products in Caenorhabditis elegans: trehalose 6-phosphate + H2O -> trehalose + phosphate (high substrate specificity, overview) [Kormish 2005]
Metals and ions in Caenorhabditis elegans: Mg2+ [Kormish 2005]
Activators (+) in Caenorhabditis elegans: the gene gob-1 is activates by transcription factor ELT-2, which is sufficient but not necessary in embryonic intestine, overview [Kormish 2005]
KM in Caenorhabditis elegans: 0.1-0.15 mM for trehalose 6-phosphate (pH 7.0, 22°C, recombinant enzyme) [Kormish 2005]
kcat in Caenorhabditis elegans: 8 s-1 for trehalose 6-phosphate (pH 7.0, 22°C, recombinant enzyme) [Kormish 2005]
Source tissue in Caenorhabditis elegans: body wall muscle [Kormish 2005]; embryo [Kormish 2005]; gut (lethal gut-obstructed-gene 1, gob-1) [Kormish 2005]; hypodermis [Kormish 2005]; intestine [Kormish 2005]; expression pattern of gene gob-1 during development [Kormish 2005]; neuron [Kormish 2005]; pharynx [Kormish 2005]; tail [Kormish 2005]
pH optimum in Caenorhabditis elegans: 7 (neutral pH optimum) [Kormish 2005]
Temperature optimum in Caenorhabditis elegans: 22 °C (assay at room temperature) [Kormish 2005]
Cloning in Caenorhabditis elegans: gene gob-1, DNA and amino acid sequence determination and analysis, expression pattern, expression of GST-tagged enzyme in Escherichia coli strain BL21(DE3) [Kormish 2005]
Purification in Caenorhabditis elegans: recombinant GST-tagged enzyme from Escherichia coli strain BL21(DE3) [Kormish 2005]
Names used in Caenorhabditis elegans: GOB-1 [Kormish 2005]; the enzyme belongs to the HAD-like hydrolase superfamily [Kormish 2005]; trehalose-6-phosphate phosphatase [Kormish 2005]

Protein in Callinectes sapidus: TPS (B8QRI5) (juveniles) [Chung 2008]
Natural substrates and products in Callinectes sapidus: wide tissue distribution suggests multiple biosynthetic sites, functional role of trehalose in energy metabolism and physiological adaptation [Chung 2008]
Specific activity in Callinectes sapidus: encodes synthase (TPS) and phosphatase (TPP) domains, both domains functional, wide tissue distribution suggests multiple biosynthetic sites, functional role of trehalose in energy metabolism and physiological adaptation [Chung 2008]
Source tissue in Callinectes sapidus: antennal gland (gene expression in) [Chung 2008]; brain (gene expression in) [Chung 2008]; chela (gene expression in) [Chung 2008]; endocrine gland (i.e. Y-organ, gene expression in) [Chung 2008]; eyestalk (gene expression in) [Chung 2008]; gill (gene expression in) [Chung 2008]; heart (gene expression in) [Chung 2008]; hemocyte (gene expression in) [Chung 2008]; hemolymph (gene expression in) [Chung 2008]; hepatopancreas (gene expression in) [Chung 2008]; hindgut (gene expression in) [Chung 2008]; hypodermis (gene expression in) [Chung 2008]; ovary (gene expression in) [Chung 2008]; testis (gene expression in) [Chung 2008]; thoracic ganglion (gene expression in) [Chung 2008]

Protein in Mycobacterium lentiflavum: A0A0E4GVV3 [Kapil 2019]
Natural substrates and products in Mycobacterium lentiflavum: alpha,alpha-trehalose 6-phosphate + H2O -> alpha,alpha-trehalose + phosphate [Kapil 2019]
Inhibitors (-) in Mycobacterium lentiflavum: 6-deoxy-6-(phosphonoaminomethyl)-alpha,alpha-trehalose [Kapil 2019]; 6-deoxy-6-(phosphonomethyl)-alpha,alpha-trehalose [Kapil 2019]; alpha-D-glucopyranosyl 6,7-dideoxy-7-phosphono-alpha-D-gluco-heptopyranoside [Kapil 2019]; synthesis of alpha,alpha-trehalose derivatives, overview. These partly non-hydrolyzable substrate analogues act as inhibitors of the enzyme [Kapil 2019]; validamycin A [Kapil 2019]
IC50 in Mycobacterium lentiflavum: 0.569 mM for alpha-D-glucopyranosyl 6,7-dideoxy-7-phosphono-alpha-D-gluco-heptopyranoside (pH 8.0, 37°C, recombinant enzyme) [Kapil 2019]; 1.031 mM for 6-deoxy-6-(phosphonoaminomethyl)-alpha,alpha-trehalose (pH 8.0, 37°C, recombinant enzyme) [Kapil 2019]; 3.287 mM for 6-deoxy-6-(phosphonomethyl)-alpha,alpha-trehalose (pH 8.0, 37°C, recombinant enzyme) [Kapil 2019]; 15 mM for validamycin A (pH 8.0, 37°C, recombinant enzyme) [Kapil 2019]
KM in Mycobacterium lentiflavum: 0.13 mM for alpha,alpha-trehalose 6-phosphate (pH 8.0, 37°C, recombinant enzyme) [Kapil 2019]
pH optimum in Mycobacterium lentiflavum: 8 (assay at) [Kapil 2019]
Temperature optimum in Mycobacterium lentiflavum: 37 °C (assay at) [Kapil 2019]
Names used in Mycobacterium lentiflavum: BN1232_01302 [Kapil 2019]; otsB2 [Kapil 2019]; TPP [Kapil 2019]; trehalose 6-phosphate phosphatase [Kapil 2019]

Protein in Mycobacterium triplex: A0A024JUE5 [Kapil 2019]
Natural substrates and products in Mycobacterium triplex: alpha,alpha-trehalose 6-phosphate + H2O -> alpha,alpha-trehalose + phosphate [Kapil 2019]
Inhibitors (-) in Mycobacterium triplex: 6-deoxy-6-(phosphonoaminomethyl)-alpha,alpha-trehalose [Kapil 2019]; 6-deoxy-6-(phosphonomethyl)-alpha,alpha-trehalose [Kapil 2019]; alpha-D-glucopyranosyl 6,7-dideoxy-7-phosphono-alpha-D-gluco-heptopyranoside [Kapil 2019]; synthesis of alpha,alpha-trehalose derivatives, overview. These partly non-hydrolyzable substrate analogues act as inhibitors of the enzyme [Kapil 2019]; validamycin A [Kapil 2019]
IC50 in Mycobacterium triplex: 0.228 mM for alpha-D-glucopyranosyl 6,7-dideoxy-7-phosphono-alpha-D-gluco-heptopyranoside (pH 8.0, 37°C, recombinant enzyme) [Kapil 2019]; 0.421 mM for 6-deoxy-6-(phosphonoaminomethyl)-alpha,alpha-trehalose (pH 8.0, 37°C, recombinant enzyme) [Kapil 2019]; 1.959 mM for 6-deoxy-6-(phosphonomethyl)-alpha,alpha-trehalose (pH 8.0, 37°C, recombinant enzyme) [Kapil 2019]; 12.63 mM for validamycin A (pH 8.0, 37°C, recombinant enzyme) [Kapil 2019]
KM in Mycobacterium triplex: 0.082 mM for alpha,alpha-trehalose 6-phosphate (pH 8.0, 37°C, recombinant enzyme) [Kapil 2019]
pH optimum in Mycobacterium triplex: 8 (assay at) [Kapil 2019]
Temperature optimum in Mycobacterium triplex: 37 °C (assay at) [Kapil 2019]
Names used in Mycobacterium triplex: BN973_01567 [Kapil 2019]; otsB2 [Kapil 2019]; TPP [Kapil 2019]; trehalose 6-phosphate phosphatase [Kapil 2019]

Protein in Saccharomyces cerevisiae: studied in [Borgia 1996, Londesborough 1991, Kong 2001, Van Dijck 2002]; low enzyme activity is measured in mutants with increased adenylate cyclase activity [Francois 1991]; TPS2 (P31688) [Suarez 2009]
Natural substrates and products in Saccharomyces cerevisiae: trehalose-6-phosphate + H2O -> trehalose + phosphate [Borgia 1996, Kong 2001]; alpha,alpha-trehalose 6-phosphate + H2O -> alpha,alpha-trehalose + phosphate [Suarez 2009]
Substrates and products in Saccharomyces cerevisiae: trehalose-6-phosphate + H2O -> trehalose + phosphate [Londesborough 1991, Francois 1991]
Activators (+) in Saccharomyces cerevisiae: phosphate (increases activity) [Londesborough 1991]
Source tissue in Saccharomyces cerevisiae: activity dropps upon inoculation of stationary phase wild-type cells into a glucose medium [Francois 1991]
Variants in Saccharomyces cerevisiae: yeast gene encoding trehalose-6-phosphate synthase (TPS1) fused to yeast gene encoding trehalose-6-phosphate phosphatase (TPS2) gene expression under the 35S promoter in Medicago sativa plants leads to plants with stunted growth and less biomass, whereas TPS1-TPS2 expression driven by the rd29A promoter improves growth and provokes a significant increase in plant biomass at the foliage level in the different transgenic lines. Trehalose accumulates in all the different lines at similar levels under stress conditions (drought by watering withheld for 5, 10, 20, and 30 d, freezing by preadapted 5 d at 4°C before subjected to freezing stress at -5, -10, and -15°C for 6, 12, 24, 48, and 72 h, and heat-shock by treatment at 40, 45, 50, and 55°C during 1 h). Transgenic plants display a significant increase in drought, freezing, salt, and heat tolerance, phenotypes, detailed overview [Suarez 2009]
Molecular weight in Saccharomyces cerevisiae: 973000 Da (calculated from amino acid sequence) [Van Dijck 2002]
Cloning in Saccharomyces cerevisiae: commentary [Van Dijck 2002]; gene tps2, recombinant expression of a chimeric translational fusion of Saccharomyces cerevisiae trehalose-6-phosphate synthase (EC 2.4.1.15) and trehalose-6-phosphate phosphatase (EC 3.1.3.12) genes to engineer stress tolerance in alfalfa, Medicago sativa. The gene fusion TPS1-TPS2 is overexpressed in Medicago sativa cv. Regen SY27x using either the constitutive 35S promoter or the stress-regulated rd29A promoter and the Agrobacterium tumefaciens strain LBA4404-mediated transfection method [Suarez 2009]
Purification in Saccharomyces cerevisiae: trehalose-6-phosphate synthase/phosphatase complex [Londesborough 1991]
Names used in Saccharomyces cerevisiae: trehalose-6-phophate synthase/phosphatase [Kong 2001]; TPP [Suarez 2009]; TPS2 [Suarez 2009]; trehalose-6-phosphate phosphatase [Suarez 2009]

Protein in Stenotrophomonas maltophilia: A0A1S2B2X3 [Cross 2017b]
Reaction and mechanism in Stenotrophomonas maltophilia: alpha,alpha-trehalose 6-phosphate + H2O = alpha,alpha-trehalose + phosphate (in the first step, trehalose-6-phosphate binds to the open form of the enzyme, and it is assumed that the occurrence of productive interactions between enzyme and substrate cause the cap domain to rotate towards the core domain (step 2), thus forming a closed substrate-bound form. Nucleophilic attack by an active site aspartate side chain in the third step leads to a covalent intermediate that is further hydrolysed into the two product molecules (step 4). Finally, the enzyme is required to remove the cap from the core domain in a conformational change (step 5). It can reasonably be assumed that the steps involving domain movements (steps 2 and 5) proceed much slower than the chemistry steps (3 and 4). These multiple processes occur in a population of enzyme molecules in a non-synchronised fashion. Additionally, it is possible that individual enzyme molecules undergo a conformational change between open and closed states in the absence of substrate molecules. Such non-synchronised conformational changes will lead to a decrease in the overall rate of the enzymatic reaction of a population of molecules) [Cross 2017b]
Natural substrates and products in Stenotrophomonas maltophilia: alpha,alpha-trehalose 6-phosphate + H2O -> alpha,alpha-trehalose + phosphate [Cross 2017b]
Substrates and products in Stenotrophomonas maltophilia: phosphomolybdate/malachite green phosphate detection method [Cross 2017b]
Activators (+) in Stenotrophomonas maltophilia: o-vanadate (slight activation) [Cross 2017b]; sulfate (slight activation) [Cross 2017b]
Inhibitors (-) in Stenotrophomonas maltophilia: EDTA (abolished enzymatic activity of enzyme Smal-TPP in the presence of 1 mM EDTA) [Cross 2017b]; no product inhibition [Cross 2017b]
KM in Stenotrophomonas maltophilia: kinetics of trehalose-6-phosphate hydrolysis reveal that the enzyme displays a burst-like kinetic behaviour which is characterised by a decrease of the enzymatic rate after the pre-steady state, pre-steady state parameters, overview [Cross 2017b]
Function in Stenotrophomonas maltophilia: evolution (the enzyme belongs to the haloacid dehalogenase (HAD) family of phosphatases. HAD phosphatases are magnesium-dependent and share a common mechanism that involves a nucleophilic attack by an aspartate, resulting in the formation of a phospho-aspartyl intermediate that is then hydrolysed by a water molecule in a second step, releasing phosphate and regenerating the catalytic nucleophile. The HAD enzymes can be classified into three groups based on their structural topology, thus distinguishing among enzymes from nematodes, mycobacteria, other eubacteria, and archaea) [Cross 2017b]; metabolism (trehalose-6-phosphate phosphatase (TPP) is a pivotal enzyme in the most prominent biosynthesis pathway (OtsAB)) [Cross 2017b]
pH optimum in Stenotrophomonas maltophilia: 7.5 (assay at) [Cross 2017b]
Temperature optimum in Stenotrophomonas maltophilia: 22 °C (assay at room temperature) [Cross 2017b]
Names used in Stenotrophomonas maltophilia: Smal-TPP [Cross 2017b]; TPP [Cross 2017b]; trehalose-6-phosphate phosphatase [Cross 2017b]

References:
[Matula 1971] Matula, M.; Mitchell, M.; Elbein, A.D. Partial purification and properties of a highly specific trehalose phosphate phosphatase from Mycobacterium smegmatis (1971), J. Bacteriol., 107, 217-222.
[Borgia 1996] Borgia, P.T.; Miao, Y.; Dodge, C.L. The orlA gene from Aspergillus nidulans encodes a trehalose-6-phosphate phosphatase necessary for normal growth and chitin synthesis at elevated temperatures (1996), Mol. Microbiol., 20, 1287-1296.
[Londesborough 1991] Londesborough, J.; Vuorio, O. Trehalose-6-phosphate synthase/phosphatase complex from bakers' yeast: purification of a proteolytically activated form (1991), J. Gen. Microbiol., 137, 323-330.
[Francois 1991] Francois, J.; Neves, M.J.; Hers, H.G. The control of trehalose biosynthesis in Saccharomyces cerevisiae: evidence for a catabolite inactivation and repression of trehalose-6-phosphate synthase and trehalose-6-phosphate phosphatase (1991), Yeast, 7, 575-587.
[Kong 2001] Kong, X.; Liu, Y.; Gou, X.; Zhang, H.; Wang, X.; Zhang, J. Directed Evolution of Operon of Trehalose-6-phosphate Synthase/Phosphatase from Escherichia coli (2001), Biochem. Biophys. Res. Commun., 280, 396-400.
[Van Dijck 2002] Van Dijck, P.; De Rop, L.; Szlufcik, K.; Van Ael, E.; Thevelein, J.M. Disruption of the Candida albicans TPS2 gene encoding trehalose-6-phosphate phosphatase decreases infectivity without affecting hypha formation (2002), Infect. Immun., 70, 1772-1782.
[Klutts 2003] Klutts, S.; Pastuszak, I.; Edavana, V.K.; Thampi, P.; Pan, Y.T.; Abraham, E.C.; Carroll, J.D.; Elbein, A.D. Purification, cloning, expression, and properties of mycobacterial trehalose-phosphate phosphatase (2003), J. Biol. Chem., 278, 2093-2100.
[Zaragoza 2002] Zaragoza, O.; de Virgilio, C.; Ponton, J.; Gancedo, C. Disruption in Candida albicans of the TPS2 gene encoding trehalose-6-phosphate phosphatase affects cell integrity and decreases infectivity (2002), Microbiology, 148, 1281-1290.
[Silva 2005] Silva, Z.; Alarico, S.; da Costa, M.S. Trehalose biosynthesis in Thermus thermophilus RQ-1: biochemical properties of the trehalose-6-phosphate synthase and trehalose-6-phosphate phosphatase (2005), Extremophiles, 9, 29-36.
[Kormish 2005] Kormish, J.D.; McGhee, J.D. The C. elegans lethal gut-obstructed gob-1 gene is trehalose-6-phosphate phosphatase (2005), Dev. Biol., 287, 35-47.
[Martinez-Esparza 2009] Martinez-Esparza, M.; Martinez-Vicente, E.; Gonzalez-Parraga, P.; Ros, J.M.; Garcia-Penarrubia, P.; Argueelles, J.C. Role of trehalose-6P phosphatase (TPS2) in stress tolerance and resistance to macrophage killing in Candida albicans (2009), Int. J. Med. Microbiol., 299, 453-464.
[Chung 2008] Chung, J.S. A trehalose 6-phosphate synthase gene of the hemocytes of the blue crab, Callinectes sapidus: cloning, the expression, its enzyme activity and relationship to hemolymph trehalose levels (2008), Saline Syst., 4, 18.
[Lahiri 2014] Lahiri, S.; Banerjee, S.; Dutta, T.; Sengupta, S.; Dey, S.; Roy, R.; Sengupta, D.; Chattopadhyay, K.; Ghosh, A.K. Enzymatic and regulatory attributes of trehalose-6-phosphate phosphatase from Candida utilis and its role during thermal stress (2014), J. Cell. Physiol., 229, 1245-1255.
[Kapil 2019] Kapil, S.; Petit, C.; Drago, V.; Ronning, D.; Sucheck, S. Synthesis and in vitro characterization of trehalose-based inhibitors of mycobacterial trehalose 6-phosphate phosphatases (2019), ChemBioChem, 20, 260-269 .
[Suarez 2009] Suarez, R.; Calderon, C.; Iturriaga, G. Enhanced tolerance to multiple abiotic stresses in transgenic alfalfa accumulating trehalose (2009), Crop Sci., 49, 1791-1799 .
[Cross 2018] Cross, M.; Biberacher, S.; Park, S.; Rajan, S.; Korhonen, P.; Gasser, R.; Kim, J.; Coster, M.; Hofmann, A. Trehalose 6-phosphate phosphatases of Pseudomonas aeruginosa (2018), FASEB J., 32, 5470-5482 .
[Miao 2016] Miao, Y.; Tenor, J.L.; Toffaletti, D.L.; Washington, E.J.; Liu, J.; Shadrick, W.R.; Schumacher, M.A.; Lee, R.E.; Perfect, J.R.; Brennan, R.G. Structures of trehalose-6-phosphate phosphatase from pathogenic fungi reveal the mechanisms of substrate recognition and catalysis (2016), Proc. Natl. Acad. Sci. USA, 113, 7148-7153 .
[Cross 2017b] Cross, M.; Rajan, S.; Chekaiban, J.; Saunders, J.; Hamilton, C.; Kim, J.S.; Coster, M.J.; Gasser, R.B.; Hofmann, A. Enzyme characteristics of pathogen-specific trehalose-6-phosphate phosphatases (2017), Sci. Rep., 7, 2015 .